acylceramide biosynthesis and processing (MetaCyc pathway; reactions matched in BKMS-react)

- omega-hydroxyceramide transacylase (EC 2.3.1.296) [Homo sapiens PNPLA1; Mus musculus Pnpla1]: a linoleate-containing triacyl-sn-glycerol + an ultra-long-chain omega-hydroxyceramide = a diacyl-sn-glycerol + a linoleate-esterified acylceramide
   note: natural substrates, generic
   ids: MetaCyc RXN-20362; BRENDA BR52918
- ultra-long-chain fatty acid omega-hydroxylase (EC 1.14.14.177) [Homo sapiens CYP4F22]: ultra-long-chain fatty acid + reduced [NADPH-hemoprotein reductase] + dioxygen = ultra-long-chain omega-hydroxy fatty acid + oxidized [NADPH-hemoprotein reductase] + H2O
   note: natural substrates, generic, protein
   ids: MetaCyc RXN-20389
- linolenate 9R-lipoxygenase (EC 1.13.11.61): acylceramide + dioxygen = (9R)-HPODE-acylceramide
   note: In cyanobacteria the enzyme is involved in oxylipin biosynthesis. The enzyme also converts |FRAME: LINOLEIC_ACID| to |FRAME: CPD-13768|.; natural substrates, generic
   ids: MetaCyc RXN-23031
- ultra-long-chain ceramide synthase (EC 2.3.1.298) [Homo sapiens CERS3; Mus musculus Cers3]: ultra-long-chain omega-hydroxy fatty acyl-CoA + sphingoid base = ultra-long-chain omega-hydroxyceramide + coenzyme A + H+
   note: natural substrates, generic, protein
   ids: MetaCyc RXN-20395
-  (EC 3.1.2): ultra-long-chain fatty acyl-CoA + H2O = ultra-long-chain fatty acid + coenzyme A + H+
   note: natural substrates, generic
   ids: MetaCyc RXN-23033
- no enzyme assigned: epoxylated acylceramide + [protein]-L-glutamine + H2O = [protein]-ultra-long-chain omega-hydroxyceramide-L-glutamine + (9R,10S,11E,13R)-9(10)-epoxy-13-hydroxyoctadec-11-enoate + ammonium
   note: natural substrates, generic, protein
   ids: MetaCyc RXN-23034
-  (EC 6.2.1.M34): ultra-long-chain omega-hydroxy fatty acid + ATP + coenzyme A = ultra-long-chain omega-hydroxy fatty acyl-CoA + AMP + diphosphate
   note: natural substrates, generic
   ids: MetaCyc RXN-20390
- hydroperoxy icosatetraenoate isomerase (EC 5.4.4.7) [Homo sapiens CYP2J2, ALOXE3; Mus musculus Aloxe3]: (9R)-HPODE-acylceramide = epoxylated acylceramide
   note: natural substrates, generic
   ids: MetaCyc RXN-23032
Gene names in square brackets are Swiss-Prot proteins with that EC number.